PRPK (TP53 regulating kinase)
Homo sapiens, iPTMnet

Substrates (phosphorylation sites) (1):
- TP53 (tumor protein p53): S15 (UniProt); PMID 10570149
